phycocyanobilin:ferredoxin oxidoreductase
EC 1.3.7.5
Class: Oxidoreductases > Acting on the CH-CH group of donors > With an iron-sulfur protein as acceptor
Systematic name: (3Z)-phycocyanobilin:ferredoxin oxidoreductase

Reaction:
* (3Z)-phycocyanobilin + 4 oxidized ferredoxin = biliverdin IXalpha + 4 reduced ferredoxin

Reactions in KEGG:
* Biliverdin + 4 Reduced ferredoxin <=> (3Z)-Phycocyanobilin + 4 Oxidized ferredoxin (R05817)

Substrates:
* (3Z)-phycocyanobilin; oxidized ferredoxin

Products:
* biliverdin IXalpha; reduced ferredoxin

Pathways:
* Porphyrin metabolism (map00860)
* Biosynthesis of secondary metabolites (map01110)

Comment:
* Catalyses the four-electron reduction of biliverdin IXalpha (2-electron reduction at both the A and D rings). Reaction proceeds via an isolatable 2-electron intermediate, 181,182-dihydrobiliverdin. Flavodoxins can be used instead of ferredoxin. The direct conversion of biliverdin IXalpha (BV) to (3Z)-phycocyanolbilin (PCB) in the cyanobacteria Synechocystis sp. PCC 6803, Anabaena sp. PCC7120 and Nostoc punctiforme is in contrast to the proposed pathways of PCB biosynthesis in the red alga Cyanidium caldarium, which involves (3Z)-phycoerythrobilin (PEB) as an intermediate [2] and in the green alga Mesotaenium caldariorum, in which PCB is an isolable intermediate.

Orthologs:
* phycocyanobilin:ferredoxin oxidoreductase (pcyA, K05371)

History:
* EC 1.3.7.5 created 2002, modified 2014

References:
* Frankenberg N et al. Functional genomic analysis of the HY2 family of ferredoxin-dependent bilin reductases from oxygenic photosynthetic organisms. Plant Cell 13:965-78 (2001) PMID:11283349
* Beale and S.I. Biosynthesis of phycobilins. Chem Rev 93:785-802 (1993)
* Wu SH et al. Phycocyanobilin is the natural precursor of the phytochrome chromophore in the green alga Mesotaenium caldariorum. J Biol Chem 272:25700-5 (1997) PMID:9325294
